# VDAC2 (voltage dependent anion channel 2)

Organism: Sus scrofa
Source: PhosphoSitePlus regulatory sites

Modified sites with a known effect (2):
- K45 ubiquitylation: VKLDVKTkSCSGVEF | domain Porin_3; TM | function: protein degradation; ubiquitination | PMID 37797697
- K64 ubiquitylation: SSNTDTGkVTGTLET | domain Porin_3 | function: protein degradation; ubiquitination | PMID 37797697

Protein type: Channel, misc.; Membrane protein, integral; Mitochondrial
UniProt: Q9MZ15
